Pathway: glycerol degradation via glycerol kinase pathway
Organism: Salmonella paratyphi A (strain AKU_12601)

Class: Polyol metabolism

Sub-pathway: sn-glycerol 3-phosphate from glycerol
Step 1 of 1: Glycerol kinase, gene glpK (SSPA3656), UniProt B5BJK3, EC 2.7.1.30
  glycerol + ATP = sn-glycerol 3-phosphate + ADP + H(+) [RHEA:21644]
  Regulation: Activity of this regulatory enzyme is affected by several metabolites. Allosterically and non-competitively inhibited by fructose 1,6-bisphosphate (FBP) and unphosphorylated phosphocarrier protein EIIA-Glc (III-Glc), an integral component of the bacterial phosphotransferase (PTS) system.
  Evidence for the pathway: by sequence model

Sub-pathway: glycerone phosphate from sn-glycerol 3-phosphate (anaerobic route)
Step 1 of 1: Anaerobic glycerol-3-phosphate dehydrogenase subunit B, gene glpB (SSPA0544), UniProt B5BCR1, EC 1.1.5.3
  a quinone + sn-glycerol 3-phosphate = dihydroxyacetone phosphate + a quinol [RHEA:18977]
  Cofactors: FMN
  Evidence for the pathway: by sequence model
